Tryptophan (Trp) catabolic pathway
Tryptophan metabolism in psoriasis and its complications: Future opportunities. Xiyuan He, et al. J Adv Res. 2026 Jun;84(NA). PMC13227216, F1

Tryptophan (Trp) catabolic pathway. Trp is catabolized through three pathways, namely the serotonin (5-HT) pathway (right), the indole pathway (left), and the Kynurenine (Kyn)pathway (middle)

Candidate Homo sapiens genes, from OCR of the figure and alias matching: IDO2, IDO1, ID2, TPH1, TPH2, AFMID, KMO, KYNU, ACMSD
